Reaction: L-Selenocysteinyl-tRNA(Sec) (MNXM1104771) + phosphate (MNXM9) = selenophosphate (MNXM1339) + Ser-tRNA(Sec) polyanion (MNXM90476)
Not balanced or not checked.

The same reaction in each source database:
- ModelSEED: Selenophosphate + L-Seryl-tRNA(Sec) = Phosphate + 2 H+ + L-Selenocysteinyl-tRNA(Sec)

Names: selenophosphate:L-seryl-tRNASec selenium transferase; R08219; Selenocysteine synthase; selenocysteine synthase; R_SLCS; L-seryl-tRNA(Sec) selenium transferase
EC numbers: 2.9.1.1 (L-seryl-tRNA(Sec) selenium transferase)
Source identifiers: ModelSEED rxn09244, ModelSEED rxn35492
MetaNetX MNXR189861
